Pathway: hydrogen sulfide biosynthesis
Organism: Mycobacterium tuberculosis (strain CDC 1551 / Oshkosh)

Class: Sulfur metabolism

Sub-pathway: sulfite from sulfate
Member: Adenosine 5'-phosphosulfate reductase, gene cysH (MT2462), UniProt P9WIK2, EC 1.8.4.10
  [thioredoxin]-disulfide + sulfite + AMP + 2 H(+) = adenosine 5'-phosphosulfate + [thioredoxin]-dithiol [RHEA:21976]
  Cofactors: [4Fe-4S] cluster
  Location: Cytoplasm
  Evidence for the pathway: by sequence model
Step 1 of 3: Sulfate adenylyltransferase subunit 2, gene cysD (MT1323), UniProt P9WIK0, EC 2.7.7.4
  sulfate + ATP + H(+) = adenosine 5'-phosphosulfate + diphosphate [RHEA:18133]
  Function: With CysN forms the ATP sulfurylase (ATPS) that catalyzes the adenylation of sulfate producing adenosine 5'-phosphosulfate (APS) and diphosphate, the first enzymatic step in sulfur assimilation pathway. APS synthesis involves the formation of a high-energy phosphoric-sulfuric acid anhydride bond driven by GTP hydrolysis by CysN coupled to ATP hydrolysis by CysD.
  Evidence for the pathway: by sequence model
Step 1 of 3: Bifunctional enzyme CysN/CysC, gene cysNC (MT1324), UniProt P9WNM4, EC 2.7.7.4, 2.7.1.25
  sulfate + ATP + H(+) = adenosine 5'-phosphosulfate + diphosphate [RHEA:18133]
  adenosine 5'-phosphosulfate + ATP = 3'-phosphoadenylyl sulfate + ADP + H(+) [RHEA:24152]
Step 2 of 3: Bifunctional enzyme CysN/CysC, gene cysNC (MT1324), UniProt P9WNM4, EC 2.7.7.4, 2.7.1.25
  sulfate + ATP + H(+) = adenosine 5'-phosphosulfate + diphosphate [RHEA:18133]
  adenosine 5'-phosphosulfate + ATP = 3'-phosphoadenylyl sulfate + ADP + H(+) [RHEA:24152]
